# Efferocytosis
KEGG network variation map nt06535, Homo sapiens
Category: Pathway view; Cellular process

## Members
Find-me signal (nucleotide) (N01747): CASP3,CASP7 -> PANX1 -- (ATP,UTP,ADP,UDP) -> P2Y
Find-me signal (LPC) (N01748): CASP3 -> PLA2G6 -> LPC(inner) -- ABCA1 -> LPC(outer) -> GPR132
Find-me signal (CX3CL1) (N01749): CASP3,ADAM10,ADAM17 -> CXCL1 -> CX3CR1 => MEGF8
Find-me signal (S1P) (N01750): Caspase -> SPHK -> S1P -- S1PR1 -> NFAT => HIF1 => EPO
Macrophage EPO signaling (N01751): EPO -> EPOR -> JAK2 -> ERK -> CEBPB => PPARG+RXR => MERTK,GAS6,MFGE8,CD36
Translocation of phosphatidylserine to the inner leaflet (N01752): PtdSer(outer) -- flippase+CDC50A -> PtdSer(inner)
Exposure of phosphatidylserine to the outer leaflet (N01753): PtdSer(inner) -- scramblase -> PtdSer(outer)
Activation of XKR8 (N01754): CASP3 -> XKR8 == BSG,NPTN
Activation of CRK-DOCK-Rac1 pathway (N01761): PtdSer(outer) -> MFGE8 -> (ITGAV+ITGB3,ITGB5) -> FAK -> (CAS+CRK) -> (DOCK1+ELMO1) -> RAC1
MERTK-mediated recognition and engulfment (N01762): PtdSer(outer) -> (GAS6,PROS1,TIM4) -> MERTK -> FAK
MEGF10-mediated recognition and engulfment (N01763): PtdSer(outer) -> (C1QA,C1QB,C1QC) -> MEGF10 -> GULP1 -> RAC1
Calreticulin-LRP1 mediated recognition and engulfment (N01764): CALR -> LRP1,(C1QA,C1QB,C1QC) -> GULP1
Induction of the PTGS2 (N01772): THBS1 -> CD36 -> MEK -> ERK => PTGS2
PTGS2-PGE2-TGFB1 pathway (N01773): PTGS2 -> PGE2 -> EP2,EP4 -> CREB1+DNMT3A => TGFB1
ERK-DUSP4 negative feedback pathway (N01774): SAM -- DNMT3A -| DUSP4 -| ERK
Inactivation of CaMKII by inducing SERCA2 (N01775): MERTK -> ERK => SERCA2 -| CAMK2
CaMK2-p38-MK2-ALOX5 pathway (N01776): CAMK2 -> p38 -> MK2 -- ALOX5(cyto) -> ALOX5(nuclear)
Hydrolyzing AC-derived cholesterol esters in the lysosome (N01780): CE -- LIPA -> Cholesterol+FA
Activation of LXRs by oxysterols (N01781): Cholesterol -- CH25H -> 25HC -> LXR => TGFB1,ABCA1,ALOX15,MERTK
Efferocytosis-induced NAD production (N01777): FA(cyto) -- CPT1 -> FA(mt) -> RISP+NADH -> NAD
Production of IL10 via the Sirtuin1 signaling cascade (N01778): NAD -> SIRT1 -> PBX1 => IL10
Continual efferocytosis enhanced by the AC-derived arginine and ornithine (N01779): Arg(lyso)+PQLC2 -> Arg(cyto) -- ARG1 -> Orn -- ODC1 -> Put -> RAC1
Glucose uptake and lactate release induced by efferocytosis (N01784): SGK1 -> SLC2A1 -- Glc(outer) -> Glc(inner) >> Lactate(inner) -- SLC16A1 -> Lactate(outer)
Don't eat me signal (CD47) (N01785): CD47 -> SIRPA -> SHP1,SHP2
Don't eat me signal (CD24) (N01786): CD24 -> SIGLEC10 -> SHP1,SHP2

## Cross-references
PATH: hsa04148
